Drug: Chlortetracycline hydrochloride (JAN/USP)
KEGG drug D02255
Also called: Aureomycin (TN)

[Properties]
  Formula: C22H23ClN2O8. HCl
  Exact mass: 514.0910
  Mol weight: 515.34

[Efficacy]
  Antibacterial, Antiprotozoal, Protein biosynthesis inhibitor

[Targets]
  30S ribosomal subunit

[Pathways of the targets]
  Ribosome (ko03010)

[Interactions]
  Drug interaction

[Class]
  Antibacterial
  DG01197  Tetracycline antibiotic

[Classification]
  Anatomical Therapeutic Chemical (ATC) classification > A ALIMENTARY TRACT AND METABOLISM > A01 STOMATOLOGICAL PREPARATIONS > A01A STOMATOLOGICAL PREPARATIONS > A01AB Antiinfectives and antiseptics for local oral treatment > A01AB21 Chlortetracycline
  Anatomical Therapeutic Chemical (ATC) classification > D DERMATOLOGICALS > D06 ANTIBIOTICS AND CHEMOTHERAPEUTICS FOR DERMATOLOGICAL USE > D06A ANTIBIOTICS FOR TOPICAL USE > D06AA Tetracycline and derivatives > D06AA02 Chlortetracycline
  Anatomical Therapeutic Chemical (ATC) classification > J ANTIINFECTIVES FOR SYSTEMIC USE > J01 ANTIBACTERIALS FOR SYSTEMIC USE > J01A TETRACYCLINES > J01AA Tetracyclines > J01AA03 Chlortetracycline
  Anatomical Therapeutic Chemical (ATC) classification > S SENSORY ORGANS > S01 OPHTHALMOLOGICALS > S01A ANTIINFECTIVES > S01AA Antibiotics > S01AA02 Chlortetracycline
  Drug groups > Antibacterial > DG01197  Tetracycline antibiotic > DG00007  Chlortetracycline
  Antimicrobials > Antibacterials > Protein biosynthesis inhibitor > Tetracycline

[Comment]
  ATC code: A01AB21 D06AA02 J01AA03 S01AA02
  Chemical structure group: DG00007

[Cross-references]
  CAS: 64-72-2
  PubChem: 7849314
  LigandBox: D02255
  J-GLOBAL: J231.286G
